a cis,cis-delta5,17-3-hydroxyC36:2[acp] (cpd28424) in ModelSEED biochemistry

formula C50H92N3O10PR2S, charge 0; SMILES *[NH2+][C@@H](COP(=O)([O-])OCC(C)(C)[C@@H](O)C(=O)NCCC(=O)NCCSC(=O)C[C@H](O)C/C=C\CCCCCCCCCC/C=C\CCCCCCCCCCCCCCCCCC)C(*)=O

Synonyms: cis-cis-D5-17-3-hydroxyC36-2-ACPs

MetaCyc cis-cis-D5-17-3-hydroxyC36-2-ACPs

Formed in:
- NADPH + H+ + a cis,cis-delta5,17-3-oxo-C36:2-[acp] <=> NADP + a cis,cis-delta5,17-3-hydroxyC36:2[acp] (rxn26647, EC 1.1.1.100)
Consumed in:
- a cis,cis-delta5,17-3-hydroxyC36:2[acp] <=> H2O + a trans-delta2-cis,cis-5,17-C36:3-[acp] (rxn26661)